# Isocitrate dehydrogenase [NAD] subunit alpha, mitochondrial (gene IDH3A, UniProt P41563, BMDBP00521)

Organism: Bos taurus
Type: enzyme
EC: 1.1.1.41
General function: Energy production and conversion
Specific function: Catalytic subunit of the enzyme which catalyzes the decarboxylation of isocitrate (ICT) into alpha-ketoglutarate. The heterodimer composed of the alpha (IDH3A) and beta (IDH3B) subunits and the heterodimer composed of the alpha (IDH3A) and gamma (IDH3G) subunits, have considerable basal activity but the full activity of the heterotetramer (containing two subunits of IDH3A, one of IDH3B and one of IDH3G) requires the assembly and cooperative function of both heterodimers.

## Pathways
Citric Acid Cycle (SMP0087163); Warburg Effect (SMP0087270)

## Associated metabolites
Isocitric acid; Oxoglutaric acid; Magnesium; NAD; Manganese; NADH